Pathway figure: Mitochondrial apoptosis pathway
Paper: Fundamental Mechanisms of Regulated Cell Death and Implications for Heart Disease. Dominic P. Del Re, et al. Physiol Rev. 2019 Oct 1;99(4):1765-1817. PMC6890986, F3
Automatic matches of the figure's words to Homo sapiens gene names (unchecked): BID, BIK, BAD, HRK, BMF, BAX

Caption: Mitochondrial apoptosis pathway. The mitochondrial apoptosis pathway can be triggered by diverse extracellular and intracellular stress stimuli. The central event in the execution of this pathway is permeabilization of the outer mitochondrial membrane (OMM), which is tightly regulated by the B cell lymphoma-2 (BCL-2) family proteins. These are divided into three subfamilies according to their function and BCL-2 homology (BH) domains: 1) pro-survival proteins, including BCL-2, BCL-2-like-1 long form (BCL-xL), and myeloid cell leukemia-1 (MCL-1); 2) multidomain pro-cell death proteins, including BCL-2-associated X protein (BAX) and BCL-2 antagonist/killer 1 (BAK); and 3) pro-cell death BH3-only proteins, which are further subdivided into “activators” and “sensitizers.” Activator BH3-only proteins [BCL-2-interacting domain death agonist (BID), BCL-2-interacting mediator of cell death (BIM), p53 upregulated modulator of apoptosis (PUMA), and perhaps phorbol-12-myristate-13-acetate-induced protein 1 (NOXA)] directly bind and conformationally activate BAX and BAK. Conversely, the pro-survival BCL-2 proteins oppose these events both through sequestering the activator BH3-only proteins and through interacting with and inhibiting BAX and BAK. Sensitizer BH3-only proteins [BCL-2 antagonist of cell death (BAD), BCL-2-interacting killer (BIK), BCL-2-modifying factor (BMF), and Harakiri (HRK)] indirectly activate BAX and BAK through binding the pro-survival BCL-2 proteins, which both displaces the activator BH3-only proteins as well as prevents the pro-survival proteins from binding and neutralizing BAX and BAK. Activation of BAX and BAK drives their homo- and hetero-oligomerization within the OMM. This results in membrane permeabilization and release of apoptogenic factors from mitochondria, including cytochrome c, second mitochondria-derived activator of caspase (SMAC)/direct inhibitor of apoptosis (IAP) binding protein with low PI (DIABLO), and OMI/high temperature requirement protein A2 (OMI/HtrA2). The binding of cytochrome c and dATP to Apaf-1 promotes formation of the apoptosome, in which procaspase-9 is activated. Caspase-9 subsequently activates downstream procaspases including -3 and -7. IAPs bind and inhibit procaspase-9 and active caspases-3 and -7. SMAC/DIABLO and OMI/HtrA2 bind and inhibit IAPs resulting in activation of caspases. Caspase-8 can also cleave and activate BID (tBID), allowing tBID to bind and activate BAX, thereby linking the death receptor and mitochondrial apoptosis pathways.
